MRP21 (SGD:S000000186)
Organism: Saccharomyces cerevisiae S288C
Type: Gene Ontology causal activity model

Annotated activities:
- MRP21 acts in mitochondrial translation [mutant phenotype: PMID 9528754]
- MRP21 acts in mitochondrial translational initiation [genetic interaction: PMID 9528754]
- MRP21 has structural constituent of ribosome [direct assay: PMID 9528754]
Other statements:
- MRP21 (located in mitochondrion) [high throughput direct assay: PMID 24769239]
- MRP21 (part of mitochondrial small ribosomal subunit) [direct assay: PMID 9528754]